(7S,10S)-hydroperoxide diol synthase (PA2078)

Organism: Pseudomonas aeruginosa PAO1
Location: Unknown
General function: oxylipin biosynthetic process
Specific function: electron carrier activity, heme binding

Gene Ontology
Function: electron carrier activity; heme binding
Process: oxylipin biosynthetic process